Data on one enzyme class from the literature (BRENDA) (part 2 of 6)
Reaction: dolichyl diphosphooligosaccharide + [protein]-L-asparagine = dolichyl diphosphate + a glycoprotein with the oligosaccharide chain attached by N-beta-D-glycosyl linkage to a protein L-asparagine

Natural substrates and products (continued):
- Escherichia coli O86 antigen bound to farnesyl diphosphate + pilin -> farnesyl diphosphate + glycosylated pilin (pentasaccharide attached to other lipid carrier, in vitro, 500 mM Tris-HCl containing 1 M sucrose and 10 mM MnCl2, pH7.5, 30°C); Neisseria meningitidis [Faridmoayer 2008]
- lipid-linked oligosaccharide + unfolded nascent polypeptide chain -> ?; Gallus gallus, Canis lupus familiaris [Knauer 1999]
- lipid-linked oligosaccharide + unfolded nascent polypeptide chain -> ? (N-glycosylation of eukaryotic secretory and membrane-bound proteins is an essential and highly conserved protein modification. The key step in this pathway is the en bloc transfer of the high mannose core oligosaccharide Gly3Man9GlcNAc2 from the lipid carries dolichyl phosphate to selected Asn-X-Ser/Thr sequences of nascent polypeptide chains during their translocation across the endoplasmic reticulum membrane); Saccharomyces cerevisiae, Sus scrofa [Knauer 1999, Breuer 2001]
- lipid-linked oligosaccharide + unfolded nascent polypeptide chain -> ? (central enzyme in synthesis of N-linked glycoproteins); Gallus gallus, Canis lupus familiaris [Welply 1985, Kelleher 1992]
- lipid-linked oligosaccharide + unfolded nascent polypeptide chain -> ? (central enzyme in the pathway of glycoprotein assembly); Gallus gallus, Drosophila melanogaster, Mus musculus, Rattus norvegicus, Saccharomyces cerevisiae, Oryctolagus cuniculus, Canis lupus familiaris [Kaplan 1987]
- lipid-linked oligosaccharide + unfolded nascent polypeptide chain -> ? (dolichyl-diphosphochitobiose-Man9Glc3 is the preferred glycosyl donor both in vivo and in vitro); Saccharomyces cerevisiae [Knauer 1999]
- lipid-linked oligosaccharide + unfolded nascent polypeptide chain -> ? (the DAD1 subunit is a defender against apoptotic cell death); Canis lupus familiaris [Kelleher 1997]
- lipid-linked oligosaccharide + unfolded nascent polypeptide chain -> ? (the enzyme catalyzes the glycosylation of selected asparagine residues of nascent polypeptide chains as they are translocated into the lumen of the endoplasmic reticulum); Saccharomyces cerevisiae [Pathak 1997]
- N-acetyl-D-glucosamine + glycoprotein bound to polysaccharide cell wall -> ? (glycoproteins as substrates are P15703, O13547, P53301, P32623, P28319, P38248, P22146, Q03655, Q08193, P38616); Saccharomyces cerevisiae [Schulz 2009a]
- peptidoglycan bound to undecaprenyl diphosphate + pilin -> undecaprenyl diphosphate + glycosylated pilin (transfer of subunit of the peptidoglycan petapeptide, no transfer of the complete peptidoglycan is observed, in vivo in Salmonella enterica); Neisseria meningitidis [Faridmoayer 2008]
- Pseudomonas aeruginosa O11 antigen bound to undecaprenyl diphosphate + pilin -> undecaprenyl diphosphate + glycosylated pilin (FucNac, in vivo in Escherichia coli); Neisseria meningitidis [Faridmoayer 2008]
- Salmonella enterica O antigen bound to undecaprenyl diphosphate + pilin -> undecaprenyl diphosphate + glycosylated pilin (in vivo in Escherichia coli); Neisseria meningitidis [Faridmoayer 2008]
- Salmonella typhimurium LT2 antigen bound to undecaprenyl diphosphate + pilin -> undecaprenyl diphosphate + glycosylated pilin (in vivo in Escherichia coli, in vivo in Salmonella enterica serovar Typhimurium LT2 strain); Neisseria meningitidis [Faridmoayer 2008]

Substrates and products:
- PglB can transfer diverse oligosaccharides and polysaccharides from Escherichia coli and Pseudomonas aeruginosa to proteins, in addition to the Campylobacter jejuni glycan. PglB attaches O7 polysaccharides and Campylobacter jejuni oligosaccharides to the same Asn residue in AcrA; Campylobacter jejuni [Feldman 2005]
- a set of peptides, TAMRA-Gly-X-X-X-Val-Thr-NH2, where the X-X-X sequence is varied for testing the N-glycosylation dependency, is validated as substrates; Archaeoglobus fulgidus, Archaeoglobus fulgidus DSM 4306 [Matsumoto 2012]
- allosteric communication between regulatory and catalytic dolichol-linked oligosaccharide binding sites; Saccharomyces cerevisiae [Karaoglu 2001]
- evidence against either enol lactone or ketone formation as an intermediate; Saccharomyces cerevisiae [Lee 1993]
- high substrate specificity of OST; Homo sapiens [Mohorko 2011]
- minimal activity with alpha-linked dolichyl monophosphate N-acetylglucosamine and no glycosylation activity with peptide Ac(YKYQESSYKpNF)NH2; Methanococcus voltae [Larkin 2013]
- no activity with acetyl-NVAAT-(para-nitrophenylalanine)-NH2 and acetyl-DVAAT-(para-nitrophenylalanine)-NH2; Campylobacter jejuni [Chen 2007]
- the PglB1-dependent N-glycosylation with a linear pentasaccharide requires an acidic residue at the -2 position of the N-glycosylation sequon; Helicobacter pullorum [Jervis 2010]
- the transcription of aglB, aglF, aglG and aglI is regulated in a coordinated manner; Haloferax volcanii [Yurist-Doutsch 2008]
- biantennary Man5GlcNAc2 dolichyl disphosphate + VSG221 coat glycoprotein -> dolichyl disphosphate + ? (selective transfer of TbSTT3A to acidic to neutral regions of polypeptides, responsible for all paucimannose and complex N-glycans in Trypanosoma brucei glycoproteins); Trypanosoma brucei [Izquierdo 2009]
- biantennary Man5GlcNAc2 dolichyl disphosphate + VSG221 coat glycoprotein -> dolichyl disphosphate + protein with oligosaccharide attached to protein L-asparagine (selective transfer of TbSTT3A to acidic to neutral regions of polypeptides, responsible for all paucimannose and complex N-glycans in Trypanosoma brucei glycoproteins); Trypanosoma brucei [Izquierdo 2009]
- crude lipid-linked oligosaccharide donors from Campylobacter jejuni + carboxytetramethylrhodamine-Ala-Asp-Gln-Asn-Ala-Thr-Tyr-Lys -> dolichyl disphosphate + carboxytetramethylrhodamine-Ala-(oligosaccharidyl) Asp-Gln-Asp-Ala-Thr-Tyr (37°C, 50 mM Tris-HCl, pH 7.5); Campylobacter jejuni, Campylobacter jejuni RM1221 [Maita 2010]
- dolichyl diphosphate-di-N-acetylchitobiose + Tyr-Asn-Leu-Thr-Ser-Val -> ?; Rattus norvegicus, Saccharomyces cerevisiae [Bause 1979, Sharma 1981]
- dolichyl diphosphochitobiose-(mannosyl)9-(glucosyl)3 + synthetic hexapeptide -> ?; Rattus norvegicus, Saccharomyces cerevisiae [Bosch 1988]
- dolichyl diphosphochitobiose-(mannosyl)9-(glucosyl)3 + synthetic hexapeptide -> ? (e.g. Tyr-Asn-Leu-Thr-Ser-Val); Saccharomyces cerevisiae [Sharma 1981]
- dolichyl diphosphochitobiose-(mannosyl)9-(glucosyl)3 + synthetic hexapeptide -> ? (glycosyl-donors are also dolichyl diphosphochitobiose or dolichyl diphospho-chitobiose-mannose, no substrates are dolichyl diphosphochitobiose-(mannosyl)9 or dolichyl diphospho-N-acetyl-D-glucosamine); Saccharomyces cerevisiae [Sharma 1981]
- dolichyl diphosphooligosaccharide + [protein]-L-asparagine -> dolichyl diphosphate + [protein]-L-asparagine-N-oligosaccharide (product: a glycoprotein with the oligosaccharide chain attached by N-beta-D-glycosyl linkage to a protein L-asparagine); Homo sapiens, Saccharomyces cerevisiae, Canis lupus familiaris [Mohorko 2011]
- dolichyl diphosphooligosaccharide + [protein]-L-asparagine -> dolichyl diphosphate + [protein]-L-asparagine-oligosaccharide (i.e. substrate peptide LLO prepared from Pyrococcus furiosus cells and a substrate peptide, TAMRAAla-Pro-Tyr-Asn-Val-Thr-Lys-Arg, which is optimized by peptide library experiments; product: a glycoprotein with the oligosaccharide chain attached by N-beta-D-glycosyl linkage to a protein L-asparagine, product analysis by mass spectrometry); Archaeoglobus fulgidus, Archaeoglobus fulgidus DSM 4306 [Matsumoto 2012]
- dolichyl diphosphooligosaccharide + [protein]-L-asparagine -> dolichyl diphosphate + [protein]-N-oligosaccharidyl-L-asparagine; Saccharomyces cerevisiae [Spirig 2005]
- dolichyl diphosphooligosaccharide + [protein]-L-asparagine -> dolichyl diphosphate + [protein]-N-oligosaccharidyl-L-asparagine (PglB has relaxed specificity toward its lipid-linked glycan substrate. It can transfer its endogenous substrate, the heptasaccharide Glc(GalNAc)5Bac of Campylobacter jejuni, as well as different O antigen polysaccharides that are assembled by the rhamnosyltransferase (polymerase)-dependent mechanism on the lipid carrier undecaprenyl diphosphate); Campylobacter jejuni [Feldman 2005]
- dolichyl diphosphooligosaccharide + [protein]-L-asparagine -> dolichyl diphosphate + [protein]-N-oligosaccharidyl-L-asparagine (model glycoprotein carboxypeptidase Y. STT3 from Leishmania is able to complement stt3 deficiency in yeast during vegetative growth, but only poorly during sporulation. Transfers efficiently shortened lipid-linked-mannose oligosaccharides. The Leishmania STT3 homolog is functional mainly as a free enzyme with a broad specificity for the glycosyl donor. When incorporated into the OST complex, it accepts the common Glc3Man9GlcNAc2-PP-Dol donor. Three out of the four STT3 paralogs are able to functionally complement not only an stt3 mutant but also ost1, ost2, wbp1, or swp1 mutants); Leishmania major [Hese 2008]
- dolichyl diphosphooligosaccharide + [protein]-L-asparagine -> dolichyl diphosphate + [protein]-N-oligosaccharidyl-L-asparagine (to investigate the substrate specificity of PglB, the transfer of a set of lipid-linked polysaccharides in Escherichia coli and Salmonella enterica serovar typhimurium is tested. A hexose linked to the C-6 of the monosaccharide at the reducing end does not inhibit the transfer of the O antigen to the acceptor protein. PglB requires an acetamido group at the C-2. A model for the mechanism of PglB involving this functional group is proposed. Eukaryotic and prokaryotic OTases catalyze the transfer of oligosaccharides by a conserved mechanism. Substitution at the C-6 position in the reducing end of the oligosaccharide does not prevent its PglB-mediated transfer to the protein acceptor AcrA. PglB transferrs a polysaccharide that is assembled by a Wzy-protein-independent pathway. An N-acetyl group in position 2 of the sugar directly linked to the undecaprenyl diphosphate carrier is necessary for recognition and/or catalysis); Campylobacter jejuni [Wacker 2006]
- dolichyl diphosphooligosaccharide + [protein]-L-asparagine -> dolichyl diphosphate + [protein]-N-oligosaccharidyl-L-asparagine (various LmOTases have different protein substrate affinities when expressed in yeast. Biosynthetic intermediates as well as the complete Glc3Man9GlcNAc2 oligosaccharide are transferred efficiently to protein by the LmSTT3D OTase isoform without any apparent substrate specificity); Leishmania major [Nasab 2008]
- dolichyl diphosphooligosaccharide + [protein]-L-asparagine -> dolichyl diphosphate + a glycoprotein with the oligosaccharide chain attached by N-beta-D-glycosyl linkage to a protein L-asparagine (despite processing distinct lipid-linked glycans in their native hosts, AglB from Haloarcula marismortui can readily replace their counterpart from Haloferax volcanii when introduced into Haloferax volcanii cells deleted of aglB); Haloarcula marismortui [Cohen-Rosenzweig 2014]
- dolichyl diphosphooligosaccharide + [protein]-L-asparagine -> dolichyl diphosphate + a glycoprotein with the oligosaccharide chain attached by N-beta-D-glycosyl linkage to a protein L-asparagine (despite processing distinct lipid-linked glycans in their native hosts, AglB from Haloarcula marismortui, Halobacterium salinarum, and Haloferax mediterranei can readily replace their counterpart from Haloferax volcanii when introduced into Haloferax volcanii cells deleted of aglB); Haloferax volcanii, Haloferax volcanii DSM 3757 [Cohen-Rosenzweig 2014]
- dolichyl diphosphooligosaccharide + [protein]-L-asparagine -> dolichyl diphosphate + a glycoprotein with the oligosaccharide chain attached by N-beta-D-glycosyl linkage to a protein L-asparagine (despite processing distinct lipid-linked glycans in their native hosts, AglB from Halobacterium salinarum can readily replace their counterpart from Haloferax volcanii when introduced into Haloferax volcanii cells deleted of aglB); Halobacterium salinarum [Cohen-Rosenzweig 2014]
- dolichyl diphosphooligosaccharide + [protein]-L-asparagine -> dolichyl diphosphate + a glycoprotein with the oligosaccharide chain attached by N-beta-D-glycosyl linkage to a protein L-asparagine (despite processing distinct lipid-linked glycans in their native hosts, AglB from Haloferax mediterranei can readily replace their counterpart from Haloferax volcanii when introduced into Haloferax volcanii cells deleted of aglB); Haloferax mediterranei [Cohen-Rosenzweig 2014]
- dolichyl diphosphooligosaccharide + [protein]-L-asparagine -> dolichyl diphosphate + a glycoprotein with the oligosaccharide chain attached by N-beta-D-glycosyl linkage to a protein L-asparagine (haloarchaeal AglB proteins display substrate promiscuity. Haloferax volcanii, Haloarcula marismortui, Halobacterium salinarum, and Haloferax mediterranei AglB each contain distinct glycan-charged lipid carriers. Haloferax volcanii can be functionally replaced by its haloarchaeal homologues); Haloarcula marismortui, Halobacterium salinarum, Haloferax volcanii, Haloferax mediterranei, Haloferax volcanii DSM 3757 [Cohen-Rosenzweig 2014]
- dolichyl diphosphooligosaccharide + Ac-Asn-Ala-Thr-NH2 -> ?; Sus scrofa [Imperiali 1991]
- dolichyl diphosphooligosaccharide + Ac-Asn-Leu-Thr-NH2 -> ?; Sus scrofa [Imperiali 1991]
- dolichyl diphosphooligosaccharide + acetyl-Asn-Ala-Thr -> ?; Gallus gallus [Ronin 1981]
- dolichyl diphosphooligosaccharide + acetyl-Asn-Lys-Thr -> ?; Gallus gallus [Ronin 1981]
- dolichyl diphosphooligosaccharide + Ala-Leu-Gln-Asn-Ala-Thr-Arg -> ?; Gallus gallus [Ronin 1981]
- dolichyl diphosphooligosaccharide + Ala-Leu-Glu-Asn-Ala-Thr-Arg-NH2 -> ?; Gallus gallus [Ronin 1981]
- dolichyl diphosphooligosaccharide + Asn-Ala-Thr -> ?; Gallus gallus [Ronin 1981]
- dolichyl diphosphooligosaccharide + Asn-Asp-Thr -> ?; Sus scrofa [Imperiali 1991]
- dolichyl diphosphooligosaccharide + asparagine-asparagine-threonine-NH2 acceptor peptide -> dolichyl disphosphate + protein with oligosaccharide attached to protein L-asparagine; Saccharomyces cerevisiae [Huang 2010]
- dolichyl diphosphooligosaccharide + benzoyl-Asn-Leu-Thr-N-methyl-threonine -> ?; Sus scrofa [Imperiali 1991]
- dolichyl diphosphooligosaccharide + carboxypeptidase Y (CPY) -> dolichyl disphosphate + oligosaccharidyl-(carboxypeptidase Y) (free enzyme); Leishmania major [Hese 2008]
- dolichyl diphosphooligosaccharide + diphenyl-Ala-Leu-Glu-Asn-Ala-Thr-Arg-NH2 -> ?; Gallus gallus [Ronin 1981]
- dolichyl diphosphooligosaccharide + diphenyl-AlaLeu-Glu-Asn-Ala-Thr-Arg-NH2 -> ?; Gallus gallus [Ronin 1981]
- dolichyl diphosphooligosaccharide + N-benzoyl-Asn-Gly-D-allo-Thr-NHCH3 -> ?; Sus scrofa [Breuer 2001]
- dolichyl diphosphooligosaccharide + N-benzoyl-Asn-Gly-L-threo-beta-hydroxynorvaline-NHCH3 -> ?; Sus scrofa [Breuer 2001]
- dolichyl diphosphooligosaccharide + N-benzoyl-Asn-Gly-Ser-NHCH3 -> ?; Sus scrofa [Breuer 2001]
- dolichyl diphosphooligosaccharide + N2-acetyl-L-asparaginyl-4-benzoyl-L-phenylalanyl-L-tyrosinamide -> dolichyl diphosphate + ?; Saccharomyces cerevisiae, Saccharomyces cerevisiae LY510-514 [Li 2008]
- dolichyl diphosphooligosaccharide + protein L-asparagine -> dolichyl diphosphate + a glycoprotein with the oligosaccharide chain attached by N-glycosyl linkage to protein L-asparagine (DQNAT is the optimal acceptor substrate. PglB is not capable of utilizing glycosyl donors such as dolichyl-pyrophosphatechitobiose); Campylobacter jejuni [Chen 2007]
- dolichyl diphosphooligosaccharide + protein L-asparagine -> dolichyl diphosphate + a glycoprotein with the oligosaccharide chain attached by N-glycosyl linkage to protein L-asparagine (PglL is able to transfer diverse oligo- and polysaccharides); Neisseria meningitidis [Faridmoayer 2007]
- dolichyl diphosphooligosaccharide + protein L-asparagine -> dolichyl diphosphate + a glycoprotein with the oligosaccharide chain attached by N-glycosyl linkage to protein L-asparagine (PilO activity is restricted to short oligosaccharides); Pseudomonas aeruginosa [Faridmoayer 2007]
- dolichyl diphosphooligosaccharide + protein L-asparagine -> dolichyl diphosphate + a glycoprotein with the oligosaccharide chain attached by N-glycosyl linkage to protein L-asparagine (ribophorin I can regulate the delivery of precursor proteins to the oligosaccharyltransferase complex by capturing substrates and presenting them to the catalytic core); Homo sapiens [Wilson 2008]
- dolichyl diphosphooligosaccharide + protein L-asparagine -> dolichyl diphosphate + a glycoprotein with the oligosaccharide chain attached by N-glycosyl linkage to protein L-asparagine (the enzyme utilizes the in vivo oligosaccharide donor Glc3Man9GlcNAc2-PP-Dol in preference to certain larger and/or smaller oligosaccharide donors); Entamoeba histolytica, Trypanosoma cruzi [Kelleher 2007]
- dolichyl diphosphooligosaccharide + protein L-asparagine -> dolichyl diphosphate + glycoprotein with the oligosaccharide chain attached by N-glycosyl-linkage to protein L-asparagine; Saccharomyces cerevisiae, Rattus norvegicus, Crithidia fasciculata, Trypanosoma cruzi, Leptomonas samueli, Strigomonas culicis, Bos taurus, Gallus gallus, Canis lupus familiaris, Sus scrofa, Homo sapiens [Lee 1993, Bosch 1988, Bause 1983, Welply 1985, Kelleher 1992, Bause 1997, Karaoglu 2001, Karaoglu 1997, Kelleher 1997, Pathak 1997, Kumar 1998, Hardt 2001, Knauer 1999]
- dolichyl diphosphooligosaccharide + protein L-asparagine -> dolichyl diphosphate + glycoprotein with the oligosaccharide chain attached by N-glycosyl-linkage to protein L-asparagine ((Glc)n-(Man)x-GlcNAc2-diphosphoryldolichol as oligosaccharyl donor and tryptic peptide consisting of residues 29-59 from bovine alpha-lactalbumin as acceptor); Gallus gallus [Das 1980]
- dolichyl diphosphooligosaccharide + protein L-asparagine -> dolichyl diphosphate + glycoprotein with the oligosaccharide chain attached by N-glycosyl-linkage to protein L-asparagine (Asn-Xaa-Thr/Ser is a necessary and sufficient prerequisite for N-glycosylation); Rattus norvegicus, Gallus gallus [Bause 1979, Welply 1983]
- dolichyl diphosphooligosaccharide + protein L-asparagine -> dolichyl diphosphate + glycoprotein with the oligosaccharide chain attached by N-glycosyl-linkage to protein L-asparagine (catalyzes reaction between beta-amido nitrogen of Asn-residue and oligosaccharyl-diphosphodolichol); Gallus gallus, Drosophila melanogaster, Mus musculus, Rattus norvegicus, Saccharomyces cerevisiae, Oryctolagus cuniculus, Canis lupus familiaris [Kaplan 1987]
- dolichyl diphosphooligosaccharide + protein L-asparagine -> dolichyl diphosphate + glycoprotein with the oligosaccharide chain attached by N-glycosyl-linkage to protein L-asparagine (dolichyl-diphosphochitobiose-Man9Glc3 is the preferred glycosyl donor both in vivo and in vitro. The minimal glycosyl donor is dolichyl-diphosphochitobiose); Saccharomyces cerevisiae [Knauer 1999]
- dolichyl diphosphooligosaccharide + protein L-asparagine -> dolichyl diphosphate + glycoprotein with the oligosaccharide chain attached by N-glycosyl-linkage to protein L-asparagine (glycosyl donor specificity); Saccharomyces cerevisiae [Sharma 1981]
- dolichyl diphosphooligosaccharide + protein L-asparagine -> dolichyl diphosphate + glycoprotein with the oligosaccharide chain attached by N-glycosyl-linkage to protein L-asparagine (highly stereospecific for the conformation of the 3-carbon atom in the hydroxy amino acid. Binding of the threonine beta-methyl group by the enzyme is also specific, with serine, L-threo-beta-hydroxynorvaline and L-beta-hydroxynorleucine containing tripeptides all bound less efficiently than the threonine CH3-CH(OH) group); Sus scrofa [Breuer 2001]
- dolichyl diphosphooligosaccharide + protein L-asparagine -> dolichyl diphosphate + glycoprotein with the oligosaccharide chain attached by N-glycosyl-linkage to protein L-asparagine (peptide acceptor specificity); Gallus gallus, Drosophila melanogaster, Mus musculus, Rattus norvegicus, Saccharomyces cerevisiae, Oryctolagus cuniculus, Canis lupus familiaris, Sus scrofa [Kaplan 1987, Bause 1979, Imperiali 1991, Welply 1983, Ronin 1981]
- dolichyl diphosphooligosaccharide + protein L-asparagine -> dolichyl diphosphate + glycoprotein with the oligosaccharide chain attached by N-glycosyl-linkage to protein L-asparagine (reaction with oligosaccharide-lipid present in hen oviduct microsomes and Nalpha-Ac-Asn-Leu-Thr-NHCH3. Kinetic study with intact microsomal membrane); Gallus gallus [Welply 1983]
- dolichyl diphosphooligosaccharide + protein L-asparagine -> dolichyl diphosphate + glycoprotein with the oligosaccharide chain attached by N-glycosyl-linkage to protein L-asparagine (the enzyme utilizes the in vivo oligosaccharide donor Glc3Man9GlcNAc2-PP-Dol in preference to certain larger and/or smaller oligosaccharide donors); Trichomonas vaginalis [Kelleher 2007]
- dolichyl diphosphooligosaccharide + protein L-asparagine -> dolichyl diphosphate + oligosaccaharidyl-L-Asn protein (N-glycosylation of AcrA occurs at positions N123, N147, and N274. N-glycosylation of AcrA by the eukaryotic OST in Saccharomyces cerevisiae occurs independent of the acidic residue at the -2 position); Saccharomyces cerevisiae [Kowarik 2006a]
- dolichyl diphosphooligosaccharide + protein L-asparagine -> dolichyl diphosphate + oligosaccaharidyl-L-Asn protein (preference for dolichol-diphospho-Glc3Man9GlcNAc2 is a feature that is determined by the complex and not by the catalytic subunit); Saccharomyces cerevisiae [Castro 2006]
- dolichyl diphosphooligosaccharide + protein L-asparagine -> dolichyl diphosphate + oligosaccaharidyl-L-Asn protein (the enzyme utilizes the in vivo oligosaccharide donor Glc3Man9GlcNAc2-PP-Dol in preference to certain larger and/or smaller oligosaccharide donors); Saccharomyces cerevisiae, Cryptococcus neoformans [Kelleher 2007]
- dolichyl diphosphooligosaccharide + synthetic tripeptides -> ? (Ac-Asn-Leu-Thr-NH2, Ac-Asn-Ala-Thr-NH2 and benzoyl-Asn-Leu-N-methylamide); Sus scrofa [Imperiali 1991]
- dolichyl diphosphooligosaccharide + synthetic tripeptides -> ? (Asn-Leu-Thr and its N-terminal acetyl-, benzoyl-, octanoyl- or t-butoxycarbonyl-derivatives); Gallus gallus [Welply 1983]
- dolichyl diphosphooligosaccharide + synthetic tripeptides -> ? (Asn-Tyr-Thr); Canis lupus familiaris [Kelleher 1992]
- dolichyl diphosphooligosaccharide + synthetic tripeptides -> ? (no substrates are Asn-Leu-Thr-derivatives containing asparagine modifications or substitution); Gallus gallus [Welply 1983]
- dolichyl diphosphooligosaccharide + synthetic tripeptides -> ? (peptide hydrophobicity increases its acceptor activity); Gallus gallus [Welply 1983]
- dolichyl diphosphooligosaccharide + synthetic tripeptides -> ? (peptides that serve as acceptors show a secondary structural motif that involves the interaction between the asparagine side-chain carboxamide and the backbone amide of the threonine); Sus scrofa [Imperiali 1991]
- dolichyl diphosphooligosaccharide + Tyr-Gln-Ser-Asn-Ser-Thr-Met -> ?; Gallus gallus [Ronin 1981]
- dolichyl diphosphooligosaccharide +Ala-Leu-Gln-Asn-Ala-Thr-Arg -> ?; Gallus gallus [Ronin 1981]
- dolichyl monophosphate GlcNAc-Glc-2,3-diNAcA + [protein]-L-asparagine -> ?; Methanococcus voltae [Larkin 2013]
- dolichyl-diphosphochitobiose + Arg-Asn-Gly-Thr-Ala-Val-methylester -> ?; Bos taurus [Bause 1983]
- dolichyl-diphosphochitobiose + N-benzoyl-Asn-Gly-Thr-NHCH3 -> ?; Sus scrofa [Bause 1997, Breuer 2001]
- dolichyl-diphosphochitobiose + Tyr-Asn-Leu-Thr-Ser-Val -> ?; Saccharomyces cerevisiae [Sharma 1981]
- dolichyl-diphosphochitobiose-Man1 + Tyr-Asn-Leu-Thr-Ser-Val -> ?; Saccharomyces cerevisiae [Sharma 1981]
- dolichyl-diphosphochitobiose-Man7Glc3 + protein-L-asparagine -> ?; Crithidia fasciculata, Trypanosoma cruzi, Leptomonas samueli, Strigomonas culicis [Bosch 1988]
- dolichyl-diphosphochitobiose-Man9 + Nalpha-Ac-Asn-Tyr-Thr-NH2 -> ?; Saccharomyces cerevisiae [Karaoglu 2001]
- dolichyl-diphosphochitobiose-Man9Glc3 + alpha-Ac-Asn-Tyr-Thr-NH2 -> ?; Saccharomyces cerevisiae [Karaoglu 2001]
- dolichyl-diphosphochitobiose-Man9Glc3 + Nalpha-Ac-Asn-Lys(Nepsilon-p-azidobenzoyl)-Thr-NH2 -> ?; Gallus gallus [Welply 1985]
- dolichyl-diphosphochitobiose-Man9Glc3 + protein-L-asparagine -> ?; Rattus norvegicus, Saccharomyces cerevisiae, Crithidia fasciculata, Trypanosoma cruzi, Leptomonas samueli, Strigomonas culicis [Bosch 1988]
- dolichyl-diphosphochitobiose-Man9Glc3 + Tyr-Asn-Leu-Thr-Ser-Val -> ?; Saccharomyces cerevisiae [Sharma 1981]
- GalNAc-N,N'-diacetyl-bacillosamine-PP-undecaprenyl + acetyl-DFNAT-(4-nitrophenylalanine)-NH2 -> ?; Campylobacter jejuni [Chen 2007]
- GalNAc-N,N'-diacetyl-bacillosamine-PP-undecaprenyl + acetyl-DFNVT-(4-nitrophenylalanine)-NH2 -> ?; Campylobacter jejuni [Chen 2007]
- GalNAc-N,N'-diacetyl-bacillosamine-PP-undecaprenyl + acetyl-DQNAT-(4-nitrophenylalanine)-NH2 -> ?; Campylobacter jejuni [Chen 2007]
- GalNAc-N,N'-diacetyl-bacillosamine-PP-undecaprenyl + acetyl-DVNAS-(4-nitrophenylalanine)-NH2 -> ?; Campylobacter jejuni [Chen 2007]
- GalNAc-N,N'-diacetyl-bacillosamine-PP-undecaprenyl + acetyl-DVNAT-(4-nitrophenylalanine)-NH2 -> ?; Campylobacter jejuni [Chen 2007]
- GalNAc-N,N'-diacetyl-bacillosamine-PP-undecaprenyl + acetyl-DVNVT-(4-nitrophenylalanine)-NH2 -> ?; Campylobacter jejuni [Chen 2007]
- GalNAc-N,N'-diacetyl-bacillosamine-PP-undecaprenyl + acetyl-EVNAT-(4-nitrophenylalanine)-NH2 -> ?; Campylobacter jejuni [Chen 2007]
- Glc3Man9GlcNAc2 dolichyl diphosphate + protein L-asparagine -> ?; Canis lupus familiaris [Kelleher 2003]
- Glc3Man9GlcNAc2 dolichyl disphosphate + GAYNSTSV -> dolichyl disphosphate + GAY-(Glc3Man9GlcNAc2)NSTSV (microsomes as enzyme source, STT3-1, increase in activity from 51 to 82% when the yeast SST3 expression is turned off, when yeast SST3 is active, only slight change in activity to 103%); Leishmania major [Hese 2008]
- Man5GlcNAc2 dolichyl diphosphate + GAYNSTSV -> dolichyl diphosphate + GAY-(Man5GlcNAc2)NSTSV (microsomes as enzyme source, STT3-1, increase in activity from 34 to 109% when the yeast SST3 expression is turned off, when yeast SST3 is active, increase in activity to 115%); Leishmania major [Hese 2008]
- Man6GlcNAc2 dolichyl diphosphate + GAYNSTSV -> dolichyl diphosphate + GAY-(Man6GlcNAc2)NSTSV (microsomes as enzyme source, STT3-1, increase in activity from 46 to 151% when the yeast SST3 expression is turned off, when yeast SST3 is active, increase in activity to 173%); Leishmania major [Hese 2008]
- Man9GlcNAc2 dolichyl disphosphate + GAYNSTSV -> dolichyl disphosphate + GAY-(Man9GlcNAc2)NSTSV (microsomes as enzyme source, STT3-1, increase in activity from 54 to 172% when the yeast SST3 expression is turned off, when yeast SST3 is active, increase in activity to 202%); Leishmania major [Hese 2008]
- Man9GlcNAc2PP dolichyl diphosphate + protein L-asparagine -> ?; Canis lupus familiaris [Kelleher 2003]
- N-acetyl-D-galactosaminyl-alpha-(1->3)-N,N'-diacetyl-alpha-D-bacillosaminyl-diphospho-tritrans,heptacis-undecaprenol + KDFNVSKA -> tritrans,heptacis-undecaprenyl diphosphate + Lys-Asp-Phe-N4-[N-acetyl-D-galactosaminyl-alpha-(1->3)-N,N'-diacetyl-beta-D-bacillosaminyl]-Asn-Val-Ser-Lys-Ala; Campylobacter jejuni [Glover 2005]

Enzyme: EC 2.4.99.18: dolichyl-diphosphooligosaccharide-protein glycotransferase.

References:
[Das 1980] Das, R.C.; Heath, E.C. Dolichyldiphosphoryloligosaccharide-protein oligosaccharyltransferase; solubilization, purification, and properties (1980), Proc. Natl. Acad. Sci. USA, 77, 3811-3815.
[Kaplan 1987] Kaplan, H.A.; Welply, J.K.; Lennarz, W.J. Oligosaccharyl transferase: the central enzyme in the pathway of glycoprotein assembly (1987), Biochim. Biophys. Acta, 906, 161-173.
[Lee 1993] Lee, J.; Coward, J.K. Oligosaccharyltransferase: synthesis and use of deuterium-labeled peptide substrates as mechanistic probes (1993), Biochemistry, 32, 6794-6801.
[Bause 1979] Bause, E. Studies on the acceptor specificity of asparagine-N-glycosyl-transferase from rat liver (1979), FEBS Lett., 103, 296-299.
[Bosch 1988] Bosch, M.; Trombetta, S.; Engstrom, U.; Parodi, A.J. Characterization of dolichol diphosphate oligosaccharide: protein oligosaccharyltransferase and glycoprotein-processing glucosidases occurring in trypanosomatid protozoa (1988), J. Biol. Chem., 263, 17360-17365.
[Bause 1983] Bause, E. Active-site-directed inhibition of asparagine N-glycosyltransferases with epoxy-peptide derivatives (1983), Biochem. J., 209, 323-330.
[Welply 1985] Welply, J.K.; Shenbagamurthi, P.; Naider, F.; Park, H.R.; Lennarz, W.J. Active site-directed photoaffinity labeling and partial characterization of oligosaccharyltransferase (1985), J. Biol. Chem., 260, 6459-6465.
[Kelleher 1992] Kelleher, D.J.; Kreibich, G.; Gilmore, R. Oligosaccharyltransferase activity is associated with a protein complex composed of ribophorins I and II and a 48 kd protein (1992), Cell, 69, 55-65.
[Imperiali 1991] Imperiali, B.; Shannon, K.L. Differences between Asn-Xaa-Thr-containing peptides: a comparison of solution conformation and substrate behavior with oligosaccharyltransferase (1991), Biochemistry, 30, 4374-4380.
[Welply 1983] Welply, J.K.; Shenbagamurthi, P.; Lennarz, W.J.; Naider, F. Substrate recognition by oligosaccharyltransferase. Studies on glycosylation of modified Asn-X-Thr/Ser tripeptides (1983), J. Biol. Chem., 258, 11856-11863.
[Ronin 1981] Ronin, C.; Granier, C.; Caseti, C.; Bouchilloux, S.; van Rietschoten, J. Synthetic substrates for thyroid oligosaccharide transferase. Effects of peptide chain length and modifications in the Asn-Xaa-Thr-region (1981), Eur. J. Biochem., 118, 159-164.
[Sharma 1981] Sharma, C.B.; Lehle, L.; Tanner, W. N-Glycosylation of yeast proteins. Characterization of the solubilized oligosaccharyl transferase (1981), Eur. J. Biochem., 116, 101-108.
[Bause 1997] Bause, E.; Wesemann, M.; Bartoschek, A.; Breuer, W. Epoxyethylglycyl peptides as inhibitors of oligosaccharyltransferase: double-labelling of the active site (1997), Biochem. J., 322, 95-102.
[Karaoglu 2001] Karaoglu, D.; Kelleher, D.J.; Gilmore, R. Allosteric regulation provides a molecular mechanism for preferential utilization of the fully assembled dolichol-linked oligosaccharide by the yeast oligosaccharyltransferase (2001), Biochemistry, 40, 12193-12206.
[Karaoglu 1997] Karaoglu, D.; Kelleher, D.J.; Gilmore, R. The highly conserved Stt3 protein is a subunit of the yeast oligosaccharyltransferase and forms a subcomplex with Ost3p and Ost4p (1997), J. Biol. Chem., 272, 32513-32520.
[Kelleher 1997] Kelleher, D.J.; Gilmore, R. DAD1, the defender against apoptotic cell death, is a subunit of the mammalian oligosaccharyltransferase (1997), Proc. Natl. Acad. Sci. USA, 94, 4994-4999.
[Pathak 1997] Pathak, R.; Imperiali, B. A dual affinity tag on the 64-kDa Nlt1p subunit allows the rapid characterization of mutant yeast oligosaccharyl transferase complexes (1997), Arch. Biochem. Biophys., 338, 1-6.
[Kumar 1998] Kumar, V.; Heinemann, F.S.; Ozols, J. Interleukin-2 induces N-glycosylation in T-cells: characterization of human lymphocyte oligosaccharyltransferase (1998), Biochem. Biophys. Res. Commun., 247, 524-529.
[Hardt 2001] Hardt, B.; Aparicio, R.; Bause, E. The oligosaccharyltransferase complex from pig liver: cDNA cloning, expression and functional characterisation (2001), Glycoconj. J., 17, 767-779.
[Knauer 1999] Knauer, R.; Lehle, L. The oligosaccharyltransferase complex from yeast (1999), Biochim. Biophys. Acta, 1426, 259-273.
[Breuer 2001] Breuer, W.; Klein, R.A.; Hardt, B.; Bartoschek, A.; Bause, E. Oligosaccharyltransferase is highly specific for the hydroxy amino acid in Asn-Xaa-Thr/Ser (2001), FEBS Lett., 501, 106-110.
[Kelleher 2003] Kelleher, D.J.; Karaoglu, D.; Mandon, E.C.; Gilmore, R. Oligosaccharyltransferase isoforms that contain different catalytic STT3 subunits have distinct enzymatic properties (2003), Mol. Cell, 12, 101-111.
[Feldman 2005] Feldman, M.F.; Wacker, M.; Hernandez, M.; Hitchen, P.G.; Marolda, C.L.; Kowarik, M.; Morris, H.R.; Dell, A.; Valvano, M.A.; Aebi, M. Engineering N-linked protein glycosylation with diverse O antigen lipopolysaccharide structures in Escherichia coli (2005), Proc. Natl. Acad. Sci. USA, 102, 3016-3021.
[Glover 2005] Glover, K.J.; Weerapana, E.; Numao, S.; Imperiali, B. Chemoenzymatic synthesis of glycopeptides with PglB, a bacterial oligosaccharyl transferase from Campylobacter jejuni (2005), Chem. Biol., 12, 1311-1315.
[Kowarik 2006a] Kowarik, M.; Young, N.M.; Numao, S.; Schulz, B.L.; Hug, I.; Callewaert, N.; Mills, D.C.; Watson, D.C.; Hernandez, M.; Kelly, J.F.; Wacker, M.; Aebi, M. Definition of the bacterial N-glycosylation site consensus sequence (2006), EMBO J., 25, 1957-1966.
[Kelleher 2007] Kelleher, D.J.; Banerjee, S.; Cura, A.J.; Samuelson, J.; Gilmore, R. Dolichol-linked oligosaccharide selection by the oligosaccharyltransferase in protist and fungal organisms (2007), J. Cell Biol., 177, 29-37.
[Castro 2006] Castro, O.; Movsichoff, F.; Parodi, A.J. Preferential transfer of the complete glycan is determined by the oligosaccharyltransferase complex and not by the catalytic subunit (2006), Proc. Natl. Acad. Sci. USA, 103, 14756-14760.
[Chen 2007] Chen, M.M.; Glover, K.J.; Imperiali, B. From peptide to protein: comparative analysis of the substrate specificity of N-linked glycosylation in C. jejuni (2007), Biochemistry, 46, 5579-5585.
[Faridmoayer 2007] Faridmoayer, A.; Fentabil, M.A.; Mills, D.C.; Klassen, J.S.; Feldman, M.F. Functional characterization of bacterial oligosaccharyltransferases involved in O-linked protein glycosylation (2007), J. Bacteriol., 189, 8088-8098.
[Yurist-Doutsch 2008] Yurist-Doutsch, S.; Abu-Qarn, M.; Battaglia, F.; Morris, H.R.; Hitchen, P.G.; Dell, A.; Eichler, J. AglF, aglG and aglI, novel members of a gene island involved in the N-glycosylation of the Haloferax volcanii S-layer glycoprotein (2008), Mol. Microbiol., 69, 1234-1245.
[Wilson 2008] Wilson, C.M.; Roebuck, Q.; High, S. Ribophorin I regulates substrate delivery to the oligosaccharyltransferase core (2008), Proc. Natl. Acad. Sci. USA, 105, 9534-9539.
[Li 2008] Li, H.; Chavan, M.; Schindelin, H.; Lennarz, W.J.; Li, H. Structure of the oligosaccharyl transferase complex at 12.ANG. resolution (2008), Structure, 16, 432-440.
[Huang 2010] Huang, C.; Mohanty, S.; Banerjee, M. A novel method of production and biophysical characterization of the catalytic domain of yeast oligosaccharyl transferase (2010), Biochemistry, 49, 1115-1126.
[Izquierdo 2009] Izquierdo, L.; Schulz, B.L.; Rodrigues, J.A.; Guether, M.L.; Procter, J.B.; Barton, G.J.; Aebi, M.; Ferguson, M.A. Distinct donor and acceptor specificities of Trypanosoma brucei oligosaccharyltransferases (2009), EMBO J., 28, 2650-2661.
[Spirig 2005] Spirig, U.; Bodmer, D.; Wacker, M.; Burda, P.; Aebi, M. The 3.4-kDa Ost4 protein is required for the assembly of two distinct oligosaccharyltransferase complexes in yeast (2005), Glycobiology, 15, 1396-1406.
[Hese 2008] Hese, K.; Otto, C.; Routier, F.H.; Lehle, L. The yeast oligosaccharyltransferase complex can be replaced by STT3 from Leishmania major (2008), Glycobiology, 19, 160-171.
[Jervis 2010] Jervis, A.J.; Langdon. R.; Hitchen, P.; Lawson, A.J.; Wood, A.; Fothergill, J.L.; Morris, H.R.; Dell, A.; Wren, B.; Linton, D. Characterization of N-linked protein glycosylation in Helicobacter pullorum (2010), J. Bacteriol., 192, 5228-5236.
[Faridmoayer 2008] Faridmoayer, A.; Fentabil, M.A.; Haurat, M.F.; Yi, W.; Woodward, R.; Wang, P.G.; Feldman, M.F. Extreme substrate promiscuity of the Neisseria oligosaccharyl transferase involved in protein O-glycosylation (2008), J. Biol. Chem., 283, 34596-34604.
[Maita 2010] Maita, N.; Nyirenda, J.; Igura, M.; Kamishikiryo, J.; Kohda, D. Comparative structural biology of eubacterial and archaeal oligosaccharyltransferases (2010), J. Biol. Chem., 285, 4941-4950.
[Nasab 2008] Nasab, F.P.; Schulz, B.L.; Gamarro, F.; Parodi, A.J.; Aebi, M. All in one: Leishmania major STT3 proteins substitute for the whole oligosaccharyltransferase complex in Saccharomyces cerevisiae (2008), Mol. Biol. Cell, 19, 3758-3768.
[Schulz 2009a] Schulz, B.L.; Aebi, M. Analysis of glycosylation site occupancy reveals a role for Ost3p and Ost6p in site-specific N-glycosylation efficiency (2009), Mol. Cell. Proteomics, 8, 357-364.
[Wacker 2006] Wacker, M.; Feldman, M.F.; Callewaert, N.; Kowarik, M.; Clarke, B.R.; Pohl, N.L.; Hernandez, M.; Vines, E.D.; Valvano, M.A.; Whitfield, C.; Aebi, M. Substrate specificity of bacterial oligosaccharyltransferase suggests a common transfer mechanism for the bacterial and eukaryotic systems (2006), Proc. Natl. Acad. Sci. USA, 103, 7088-7093.
[Matsumoto 2012] Matsumoto, S.; Igura, M.; Nyirenda, J.; Matsumoto, M.; Yuzawa, S.; Noda, N.; Inagaki, F.; Kohda, D. Crystal structure of the C-terminal globular domain of oligosaccharyltransferase from Archaeoglobus fulgidus at 1.75 A resolution (2012), Biochemistry, 51, 4157-4166.
[Mohorko 2011] Mohorko, E.; Glockshuber, R.; Aebi, M. Oligosaccharyltransferase: the central enzyme of N-linked protein glycosylation (2011), J. Inherit. Metab. Dis., 34, 869-878.
[Cohen-Rosenzweig 2014] Cohen-Rosenzweig, C.; Guan, Z.; Shaanan, B.; Eichler, J. Substrate promiscuity: AglB, the archaeal oligosaccharyltransferase, can process a variety of lipid-linked glycans (2014), Appl. Environ. Microbiol., 80, 486-496.
[Larkin 2013] Larkin, A.; Chang, M.M.; Whitworth, G.E.; Imperiali, B. Biochemical evidence for an alternate pathway in N-linked glycoprotein biosynthesis (2013), Nat. Chem. Biol., 9, 367-373.